Pathway figure: Apoptosis regulation through protein–protein interactions
Paper: Protein–protein and protein–lipid interactions of pore-forming BCL-2 family proteins in apoptosis initiation. Giridhar Sekar, et al. Biochem Soc Trans. ;50(3):1091-1103. PMC9310348, F1
Possible Homo sapiens genes, matched automatically to the figure's text: FAS, FADD, BID, APAF1, BMF, HRK, BIK, BAD, BOK, BAX

Caption: The apoptotic pathway is engaged extrinsically through death receptor signaling and intrinsically through mitochondrial poration by the effector BCL-2 family proteins BAK and BAX. Protein–protein interactions mediate many of the steps in apoptosis, culminating in the activation of initiator and executor caspases, the latter of which perform widespread cellular proteolysis, resulting in cell death. In this review we detail our latest understanding of the regulation of effector BCL-2 proteins by protein–protein interactions. tBID was recently shown to mediate apoptosis in cells lacking BAK, BAX, and BOK [42], and it is reclassified here as a pro-death initiator and effector (*).
